Reaction: DSBD-MONOMER (MNXM511626) + DSBGOXI-MONOMER (MNXM511629) = DSBDOXI-MONOMER (MNXM511627) + DSBG-MONOMER (MNXM511628)
Not balanced or not checked.
Compounds:
- DSBD-MONOMER (MNXM511626; seedM:cpd29206)
- DSBGOXI-MONOMER (MNXM511629; seedM:cpd29209)
- DSBDOXI-MONOMER (MNXM511627; seedM:cpd29207)
- DSBG-MONOMER (MNXM511628; seedM:cpd29208)

The same reaction in each source database:
- ModelSEED: DSBD-MONOMER + DSBGOXI-MONOMER = DSBDOXI-MONOMER + DSBG-MONOMER

Names: DSBD-RXN.p

Source identifiers: ModelSEED rxn27837
MetaNetX MNXR178142
